Caption: Choline is taken into the cell by choline transporters that are upregulated in cancer. The biosynthesis of choline cycle metabolites by the Kennedy pathway (also called the CDP-choline pathway) is shown in black arrows. The catabolism of choline metabolites is shown in gray arrows. The metabolites are phosphocholine (pCho), cytidine diphosphate choline (CDP-Cho), and phosphatidylcholine (PtdCho). Choline kinase (CHK), the enzyme that catalyzes the phosphorylation of choline to pCho is also upregulated in cancer. The reaction catalyzed by CTP-phosphocholine cytidylyltransferase (CCT) is the rate-limiting step. Finally, conversion of CDP-Cho to PtdCho is mediated by 1,2-diacylglycerol cholinephosphotransferase (CPT1). PtdCho is degraded to choline by phospholipase D (PLD), an enzyme that is also upregulated in cancer cells. Other enzymes that are involved in the conversion of PtdCho to choline are phospholipase A2 (PLA2) that yields 1-acylglycerophosphocholine (1-acyl GPC), lyso-phospholipase A1 (lyso-PLA1) that converts 1-acyl GPC to GPC, and finally the enzyme GPC phosphodiesterase (GPC-PDE) converts GPC to choline.
Paper: Recent Advances in Metabolic Profiling And Imaging of Prostate Cancer. Roopa Thapar, et al. Curr Metabolomics. 2014 Apr;2(1):53-69. PMC4306198, F4
Pathway figure: Recent Advances in Metabolic Profiling And Imaging of Prostate Cancer
